ZDB-PUB-191024-2 myelination regulation, axo-glial adhesion
GO-CAM causal activity model. Organism: Danio rerio.

Steps, upstream to downstream:
1. activity of cntnap1
   occurs in: myelin sheath
   regulates step 4 (central nervous system myelin formation) [PMID 31641127]

2. activity of mag
   occurs in: myelin sheath
   regulates step 4 (central nervous system myelin formation) [PMID 31641127]

3. activity of cntn1b
   occurs in: myelin sheath
   regulates step 4 (central nervous system myelin formation) [PMID 31641127]

4. central nervous system myelin formation
   occurs in: spinal cord

Gene products: cntn1b, cntnap1, mag